NUDC (nuclear distribution gene C homolog (A. nidulans))
Signalling relations curated in SPIKE. Organism: Homo sapiens.

- Interacts with: ARF6 (Y2H) [PMID 17145710]; MAP3K3 (Y2H) [PMID 14743216, 17145710]; WIPI2 (IP) [PMID 20562859]; HLA-C (Y2H) [PMID 17145710]; ATG5 (Y2H) [PMID 17145710]; TNFRSF10D (Y2H) [PMID 17145710]; DGKE (Y2H) [PMID 17145710, 17353931]; LXN (Y2H) [PMID 17145710]; TIMP2 (Y2H) [PMID 17145710]; HLA-B (Y2H) [PMID 17145710]; PAK2 (Y2H) [PMID 17145710]; TNIK (Y2H) [PMID 17145710]; EIF6 (Y2H) [PMID 17145710]; ELF3 (Y2H) [PMID 17145710]; PRKAB1 (Y2H) [PMID 17145710]; EIF1B (Y2H) [PMID 17145710]; VDAC1 (Y2H) [PMID 17145710]; VHL (Y2H) [PMID 17145710]; PLK1 (IP) [PMID 16189514]